Ligand: UVI3003
Type: synthetic organic

Targets:
- Retinoid X receptor-α [Rxra] (antagonist; mouse; PMID 15528208)
- Retinoid X receptor-β [RXRB] (antagonist; human; PMID 19408900)